PPME1 (Homo sapiens): relations recorded in Comparative Toxicogenomics Database
Pathway Commons computed the links between genes from records about chemicals. Many just mean that two genes share a chemical or a treatment in the cited papers.

PPME1 changes the state of PPP2CA [PMID 7721943, 8396127, 8650216, 10318862, 10600115, 11060018 and 15 more].
PPME1 has its expression controlled by CAV1 [PMID 35349355]; FGF2 [PMID 37664457]; NOG [PMID 27188386].
PPME1 has its state changed by OGA.
PPME1 is affected by (-)-epigallocatechin 3-gallate [PMID 22079256]; 4,4'-sulfonyldiphenol [PMID 34186270]; Arsenic Trioxide [PMID 20458559, 25419056]; Bisphenol B [PMID 34186270]; CGP 52608 [PMID 28238834]; Cuprizon [PMID 34122009]; FR900359 [PMID 37730182]; Morroniside [PMID 26836014]; N(alpha)-methyl-L-tryptophan [PMID 31054353]; Selenium [PMID 19244175]; Vitamin E [PMID 19244175]; benzene [PMID 19162166]; benzo[e]pyrene [PMID 30157460]; bisphenol A [PMID 22576693, 25181051, 34186270]; butanal [PMID 26079696]; caffeine [PMID 35688186]; cannabidiol [PMID 34122009]; chromium(6+) [PMID 30690063]; dicrotophos [PMID 28302478]; dorsomorphin [PMID 27188386]; enzyme inhibitor [PMID 23301498]; ivermectin [PMID 32959892]; methapyrilene [PMID 30157460]; methylarsonous acid [PMID 24625837]; methylmercury chloride [PMID 28001369].
PPME1 is affected by okadaic acid [PMID 26836014]; phenylmercury acetate [PMID 26272509, 27188386]; potassium chromate [PMID 22079256, 22714537]; ribonucleotide; sodium arsenite [PMID 28336213, 29361514]; temozolomide [PMID 31758290]; urethane [PMID 28818685]; valproic acid [PMID 17292431, 23179753, 25979313].
PPME1 is in a complex with RORA.